Organism: Homo sapiens
Modification: phosphorylation

Substrates and sites (the sources may list a subunit or partner of the modifying enzyme):
1. ABL1: Tyr226 [REACH, SIGNOR; PMID 19275932]; Tyr393 [REACH, SIGNOR; PMID 19275932]
2. ABL2: Tyr116 [PhosphoSite, SIGNOR; PMID 34144039]; Tyr139 [PhosphoSite, SIGNOR; PMID 34144039]; Tyr161 [PhosphoSite, SIGNOR; PMID 34144039]; Tyr272 [HPRD, PhosphoSite, SIGNOR; PMID 34144039]; Tyr299 [PhosphoSite, SIGNOR; PMID 34144039]; Tyr303 [PhosphoSite, SIGNOR; PMID 34144039]; Tyr310 [PhosphoSite, SIGNOR; PMID 34144039]; Tyr439 [PhosphoSite]
3. ETV6: Tyr17 [PhosphoSite]; Tyr27 [PhosphoSite]
4. EZR: Tyr146 [dbPTM]; Tyr354 [dbPTM]
5. FYN: Tyr28 [HPRD, KEA, PhosphoSite, SIGNOR, phosphoELM; PMID 9425276]
6. GNAI1: Tyr154 [SIGNOR; PMID 33139573]; Tyr155 [SIGNOR; PMID 33139573]; Tyr320 [SIGNOR; PMID 33139573]
7. MUC1: Tyr1203 [PhosphoSite, dbPTM; PMID 14521915, 17545600, 18083107]; Tyr1218 [PhosphoSite, dbPTM; PMID 17545600, 18083107]
8. PDGFRA: Tyr754 [HPRD, PhosphoSite, phosphoELM]
9. [this protein]: Tyr562 [KEA, PhosphoSite, phosphoELM; PMID 10821867]; Tyr579 [HPRD, KEA, PhosphoSite, SIGNOR, phosphoELM; PMID 8195171, 9642269]; Tyr581 [HPRD, KEA, PhosphoSite, SIGNOR, phosphoELM; PMID 8617789, 9642269]; Tyr716 [HPRD, KEA, Li2012, PhosphoSite, SIGNOR, phosphoELM; PMID 7935391, 8940081]; Tyr740 [HPRD, KEA, Li2012, PhosphoSite, SIGNOR, phosphoELM; PMID 8195171, 8290276]; Tyr751 [HPRD, KEA, Li2012, PhosphoSite, SIGNOR, phosphoELM; PMID 7876130, 8195171, 2550144]; Tyr763 [HPRD, KEA, PhosphoSite, SIGNOR, phosphoELM; PMID 10391677, 10821867]; Tyr771 [HPRD, KEA, Li2012, PhosphoSite, SIGNOR, phosphoELM; PMID 14966296, 8195171, 1314164]; Tyr775 [HPRD, KEA, Li2012, PhosphoSite, SIGNOR, phosphoELM; PMID 8940081]; Tyr778 [KEA, PhosphoSite, phosphoELM; PMID 10821867, 9394017, 98055834]; Tyr857 [BEL-Large-Corpus, HPRD, KEA, PhosphoSite, SIGNOR, phosphoELM; PMID 10821867, 1691440, 2550144, 15212693]; Tyr1009 [HPRD, KEA, Li2012, PhosphoSite, SIGNOR, phosphoELM; PMID 8195171, 1396585]; Tyr1021 [HPRD, KEA, PhosphoSite, SIGNOR, phosphoELM; PMID 12062403, 7876130, 1396585]
10. PIK3R1: Tyr508 [KEA; PMID 8086421]
11. PLCG1: Tyr771 [KEA, Li2012; PMID 12601080, 15144186, 15592455, 16038803, 1689310, 1708307, 7682059, 8657103]; Tyr783 [KEA, PhosphoSite; PMID 12601080, 16038803, 16126727, 16153436, 1689310, 1708307, 7682059, 8657103, 8885868]; Tyr1253 [BEL-Large-Corpus, KEA; PMID 12601080, 15144186, 1689310, 17081983, 1708307, 7682059, 8885868, 15212693]; Tyr1254 [KEA; PMID 12601080, 15144186, 1689310, 17081983, 1708307, 7682059, 8885868]
12. PTK2: Tyr5 [PhosphoSite, SIGNOR; PMID 20802513]; Tyr194 [PhosphoSite, SIGNOR; PMID 20802513]
13. PTPN11: Tyr546 [KEA, Li2012, dbPTM, phosphoELM; PMID 11684012, 12531430, 12721296, 8041791]; Tyr584 [Li2012, dbPTM; PMID 16094384, 17287340, 18083107, 19534553, 19690332]
14. RASA1: Tyr283 [KEA; PMID 1850098]; Tyr460 [HPRD, KEA, Li2012, PhosphoSite, phosphoELM; PMID 1850098]
15. SH2B1: Tyr439 [phosphoELM]
16. SHC1: Tyr427 [KEA, Li2012; PMID 10482988, 10764799, 10816433, 10896916, 10921922, 11075717, 12237775, 12522270, 15592455, 8610109, 8702728, 9121430, 9446569, 9685404, 9710204, 9741627, 9927207]
17. SRC: Tyr419 [HPRD, PhosphoSite, SIGNOR, phosphoELM; PMID 15489898]
18. THOC5: Tyr225 [PhosphoSite]
19. TNK2: Tyr635 [PhosphoSite, SIGNOR; PMID 25257795]

Enzyme: PDGFRB
Protein name: Platelet-derived growth factor receptor beta